Organism: Homo sapiens

Receptors in cell-cell communication lists:
1. DSG1 (Desmoglein-1): listed by CellChatDB (via LIANA), CellChatDB v2, CellPhoneDB (via LIANA), CellTalkDB, Cellinker (via LIANA), ConnectomeDB2025, ICELLNET v2, LRdb, NicheNet v1, NicheNet v2, connectomeDB2020; DESMOSOME signalling; cell-cell contact; Cell adhesion; plasma membrane ligand; predicted; PMID 27298358
2. DSG2 (Desmoglein-2): listed by CellChatDB (via LIANA), CellChatDB v2, CellPhoneDB v5, CellTalkDB, Cellinker (via LIANA), ConnectomeDB2025, ICELLNET v2, LRdb, NicheNet v1, NicheNet v2, connectomeDB2020; DESMOSOME signalling; cell-cell contact; Adhesion by Desmosome; adhesion-adhesion; Cell adhesion; plasma membrane ligand; predicted; PMID 27298358
3. DSG3 (Desmoglein-3): listed by CellChatDB v2, CellTalkDB, ConnectomeDB2025, ICELLNET v2, LIANA consensus, NicheNet v2, connectomeDB2020; DESMOSOME signalling; cell-cell contact; Cell adhesion; plasma membrane ligand; PMID 27298358
4. DSG4 (Desmoglein-4): listed by CellChatDB v2, ConnectomeDB2025, ICELLNET v2, LIANA consensus, NicheNet v2, connectomeDB2020; DESMOSOME signalling; cell-cell contact; Cell adhesion; plasma membrane ligand; PMID 27298358
5. DSC3 (Desmocollin-3): listed by NicheNet v1; predicted
6. NTRK1 (High affinity nerve growth factor receptor): listed by NicheNet v1; predicted

Ligand: DSC1
Protein name: Desmocollin-1